Organism: Mus musculus
Source: CORUM 5.0

Subunits:
Dctn1
Dctn2
Dync1i1

Complex: Dynein-dynactin complex